Kinetic measurements of one enzymatic reaction
Clostridium difficile: (R)-2-hydroxyisocaproyl-CoA dehydratase (EC 4.2.1.157), hadI (Q5U925), hadB (Q5U924), hadC (Q5U923). Source: 2-Hydroxyisocaproyl-CoA dehydratase and its activator from Clostridium difficile (PMID 15654892).
  - forward direction; activated by HadI; pH 8; Vmax 0.001833 to 0.0025 katal g^-1, concentration((R)-2-Hydroxyisocaproyl-CoA) 0.0002 M, Km((R)-2-Hydroxyisocaproyl-CoA) 5e-05 to 8e-05 M, kcat 160 to 220 s^-1

Reaction: (R)-2-Hydroxyisocaproyl-CoA <-> H2O + 2-Isocaprenoyl-CoA (SABIO-RK)